Curated chemical-gene interactions, Comparative Toxicogenomics Database
Organism: organism not stated

The compound results in increased activity of protein:
- CASP3 (PMID 22963862)

The compound binds to protein:
- PML (PMID 20609355)

Interactions in context:
- AS3MT protein results in increased metabolism of the compound (PMID 20887743)
- AS3MT protein results in increased methylation of the compound (PMID 24154821)
- [the compound results in increased activity of CASP3 protein] which results in increased abundance of Progesterone (PMID 22963862)
- GSTM1 mutant form affects the metabolism of the compound (PMID 22136492)
- GSTT1 mutant form affects the metabolism of the compound (PMID 22136492)
- Sulfhydryl Compounds inhibits the reaction [the compound binds to PML protein] (PMID 20609355)

Compound: Arsenic (MeSH D001151)
